Data on one enzyme class from the literature (BRENDA)
Reaction: 5-O-beta-D-mycaminosyltylonolide + dTDP-6-deoxy-alpha-D-allose = dTDP + demethyllactenocin

Wilson, V.T.; Cundliffe, E. Characterization and targeted disruption of a glycosyltransferase gene in the tylosin producer, Streptomyces fradiae (1998), Gene, 214, 95-100.
Organisms: Streptomyces fradiae, Streptomyces fradiae T59235
Natural substrates and products: 5-O-beta-D-mycaminosyltylonolide + dTDP-6-deoxy-alpha-D-allose -> dTDP + demethyllactenocin (the enzyme participates in the biosynthetic pathway of the macrolide antibiotic tylosin; product: demethyllactenocin i.e. [(2R,3R,4E,6E,9R,11R,12S,13S,14R)-12-[[3,6-dideoxy-3-(dimethylamino)-D-glucopyranosyl]oxy]-2-ethyl-14-hydroxy-5,9,13-trimethyl-8,16-dioxo-11-(2-oxoethyl)oxacyclohexadeca-4,6-dien-3-yl]methyl 6-deoxy-beta-D-allopyranoside) [Streptomyces fradiae, Streptomyces fradiae T59235]
Substrates and products: 5-O-beta-D-mycaminosyltylonolide + dTDP-6-deoxy-alpha-D-allose -> dTDP + demethyllactenocin (product: demethyllactenocin i.e. [(2R,3R,4E,6E,9R,11R,12S,13S,14R)-12-[[3,6-dideoxy-3-(dimethylamino)-D-glucopyranosyl]oxy]-2-ethyl-14-hydroxy-5,9,13-trimethyl-8,16-dioxo-11-(2-oxoethyl)oxacyclohexadeca-4,6-dien-3-yl]methyl 6-deoxy-beta-D-allopyranoside) [Streptomyces fradiae, Streptomyces fradiae T59235]
Function: physiological function (the enzyme participates in the biosynthetic pathway of the macrolide antibiotic tylosin) [Streptomyces fradiae]
Subunits: x * 46635, calculated from sequence [Streptomyces fradiae]
Molecular weight: 46635 Da (x * 46635, calculated from sequence) [Streptomyces fradiae]

Enzyme: EC 2.4.1.317: O-mycaminosyltylonolide 6-deoxyallosyltransferase.
Class: Transferases > Glycosyltransferases > Hexosyltransferases
Synonyms: tylN
KEGG pathways: Biosynthesis of 12-, 14- and 16-membered macrolides; Biosynthesis of secondary metabolites
MetaCyc pathways: tylosin biosynthesis
Wilson 1998, Protein: tylN (O70023) [Streptomyces fradiae, Streptomyces fradiae T59235]
Wilson 1998, Names used: tylN [Streptomyces fradiae]